MIR153-2 (Homo sapiens): relations recorded in Comparative Toxicogenomics Database

MIR153-2 is affected by aflatoxin B1 [PMID 30157460]; benzo[a]pyrene [PMID 27901495]; chromium(6+) [PMID 35101437].